Reaction: alpha-D-glucose 1-phosphate (MNXM1364214) + 4-nitrophenyl beta-D-glucuronide (MNXM739319) = beta-D-glucosyl-(1->3)-(4-nitrophenyl)-D-glucuronate (MNXM1559985) + H(+) (MNXM1) + phosphate (MNXM9)
Mass and charge balanced.

The same reaction in each source database:
- MetaCyc: beta-D-glucosyl-(1->3)-(4-nitrophenyl)-D-glucuronate + phosphate <=> 4-nitrophenyl-beta-D-glucuronide + alpha-D-glucopyranose 1-phosphate

Names: 3-O-beta-D-glucopyranosyl-beta-D-glucuronide phosphorylase
EC numbers: 2.4.1.392 (3-O-beta-D-glucopyranosyl-beta-D-glucuronide phosphorylase)
Source identifiers: MetaCyc RXN-23706
MetaNetX MNXR200219
